A lipid-related gene of Homo sapiens (LIPID MAPS Proteome Database).

EC Number: 2.7.1.68
Catalytic Activity: ATP + 1-phosphatidyl-1D-myo-inositol 4- phosphate = ADP + 1-phosphatidyl-1D-myo-inositol 4,5-bisphosphate.
Function: Catalyzes the phosphorylation of phosphatidylinositol 4- phosphate (PtdIns4P) to form phosphatidylinositol 4,5-bisphosphate (PtdIns(4,5)P2). PtdIns(4,5)P2 is involved in a variety of cellular processes and is the substrate to form phosphatidylinositol 3,4,5-trisphosphate (PtdIns(3,4,5)P3), another second messenger. The majority of PtdIns(4,5)P2 is thought to occur via type I phosphatidylinositol 4-phosphate 5-kinases given the abundance of PtdIns4P. Participates in a variety of cellular processes such as actin cytoskeleton organization, cell adhesion, migration and phagocytosis. Required for membrane ruffling formation, actin organization and focal adhesion formation during directional cell migration by controlling integrin-induced translocation of RAC1 to the plasma membrane. Together with PIP5K1C is required for phagocytosis, but they regulate different types of actin remodeling at sequential steps. Promotes particle ingestion by activating WAS that induces Arp2/3 dependent actin polymerization at the nascent phagocytic cup. Together with PIP5K1B is required after stimulation of G-protein coupled receptors for stable platelet adhesion. Plays a role during calcium-induced keratinocyte differentiation. Recruited to the plasma membrane by the E-cadherin/beta-catenin complex where it provides the substrate PtdIns(4,5)P2 for the production of PtdIns(3,4,5)P3, diacylglycerol and inositol 1,4,5-trisphosphate that mobilize internal calcium and drive keratinocyte differentiation. Together with PIP5K1C have a role during embryogenesis. Functions also in the nucleus where acts as an activator of TUT1 adenylyltransferase activity in nuclear speckles, thereby regulating mRNA polyadenylation of a select set of mRNAs. {ECO
Similarity: Contains 1 PIPK domain. {ECO
Subcellular Location: Cell membrane. Cytoplasm . Nucleus speckle. Cell projection, ruffle. Note=Colocalizes with RAC1 at actin-rich membrane ruffles. Localizes to nuclear speckles and associates with TUT1 to regulate polyadenylation of selected mRNAs.
Subunit: Interacts with RAC1 (By similarity). Interacts with TUT1. Forms a complex with CDH1/E-cadherin, CTNNB1/beta-catenin and CTNND1 at the plasma membrane upon calcium stimulation. {ECO
Tissue Specificity: Highly expressed in heart, placenta, skeletal muscle, kidney and pancreas. Detected at lower levels in brain, lung and liver.
KEGG pathways: Endocytosis; Fc gamma R-mediated phagocytosis
BioCyc pathways: D-myo-inositol (1,4,5)-trisphosphate biosynthesis
Reactome pathways: Synthesis of PIPs at the plasma membrane
GO function: 1-phosphatidylinositol-4-phosphate 5-kinase activity (IDA); ATP binding (IEA); kinase binding (IDA)
GO process: actin cytoskeleton reorganization (IMP); activation of Rac GTPase activity (IMP); cell chemotaxis (IMP); cell migration (NAS); fibroblast migration (IEA); focal adhesion assembly (IMP); glycerophospholipid metabolic process (TAS); keratinocyte differentiation (TAS); phagocytosis (TAS); phosphatidylinositol biosynthetic process (TAS); phosphatidylinositol phosphorylation (IDA); phospholipid biosynthetic process (IDA); phospholipid metabolic process (TAS); protein targeting to plasma membrane (IMP); ruffle assembly (IMP); signal transduction (TAS); small molecule metabolic process (TAS)
GO component: cytoplasm (IDA); cytosol (TAS); focal adhesion (IDA); lamellipodium (IDA); nuclear speck (IDA); nucleus (IDA); plasma membrane (IDA); ruffle membrane (IDA)
Domains: Phosphatidylinositol-4-phosphate 5-kinase; Phosphatidylinositol-4-phosphate 5-kinase, C-terminal; Phosphatidylinositol-4-phosphate 5-kinase, N-terminal domain; Phosphatidylinositol-4-phosphate 5-kinase, core; Phosphatidylinositol-4-phosphate 5-kinase, core, subgroup

This is PIP5K1A, phosphatidylinositol-4-phosphate 5-kinase, type I, alpha (Homo sapiens).